Curated chemical-gene interactions, Comparative Toxicogenomics Database
Organism: organism not stated

Effects on cell and tissue processes:
- the compound results in increased DNA modification (PMID 21255676)

Compound: ethylene dichloride (MeSH C024565)
